Organism: Homo sapiens

Regulation collected from pathway and interaction resources:
- HOXD12 (Homeobox protein Hox-D12) inhibits [this gene product] [HPRD, SIGNOR; PMID 11036080]
- PRRX1 (Paired mesoderm homeobox protein 1) inhibits [this gene product] [HPRD, SIGNOR; PMID 11036080]
- AR (Androgen receptor) regulates transcription of [this gene product] [HTRIdb; PMID 20610535]
- EPAS1 (Endothelial PAS domain-containing protein 1) regulates transcription of [this gene product] [PAZAR; PMID 20061373]
- Binding partners, no direction known: BACH1 [HINT, IntAct, Lit-BM-17; PMID 26496610, 33961781, 23661758, 26186194]; BACH2 [IntAct, Lit-BM-17; PMID 23661758, 26186194]; [this gene product] [HPRD, Lit-BM-17, NRF2ome; PMID 12490281, 23661758]; NFE2L1 [HINT, HPRD, Lit-BM-17; PMID 33961781, 8932385, 23661758, 26186194]; NFE2L3 [IntAct, Lit-BM-17; PMID 23661758, 26186194]; NRF1 [HPRD, NRF2ome; PMID 12490281]; PSAP [HPRD, SPIKE; PMID 16169070, 16713569]

Intercellular roles and location: intracellular

Target: MAFF
Identifier: Q9ULX9
Protein name: Transcription factor MafF